Comt mouse PMID:17724020
GO-CAM causal activity model. Organism: Mus musculus.

Activities:
1. activity of Comt [PMID 17724020]
   occurs in: cytosol [PMID 17724020]
   is causally upstream of or within response to xenobiotic stimulus [PMID 17724020]
2. activity of Comt [PMID 17724020]
   occurs in: heart [PMID 17724020]
   is causally upstream of or within response to xenobiotic stimulus [PMID 17724020]
3. activity of Comt [PMID 17724020]
   occurs in: liver [PMID 17724020]
   is causally upstream of or within response to xenobiotic stimulus [PMID 17724020]
4. activity of Comt [PMID 17724020]
   occurs in: cytosol [PMID 17724020]
   is causally upstream of or within protein methylation [PMID 17724020]
5. activity of Comt [PMID 17724020]
   occurs in: heart [PMID 17724020]
   is causally upstream of or within protein methylation [PMID 17724020]
6. activity of Comt [PMID 17724020]
   occurs in: liver [PMID 17724020]
   is causally upstream of or within protein methylation [PMID 17724020]
7. catechol O-methyltransferase activity, enabled by Comt [PMID 17724020]

Gene products: Comt